Curated chemical-gene interactions, Comparative Toxicogenomics Database
Organism: Homo sapiens

The compound results in decreased activity of protein:
- GSTP1 (PMID 18409811)

The compound metabolite affects the activity of protein:
- TP53 (PMID 35435491)

Compound: sulfotepp (MeSH C009359)
